TRIM72
Type: protein
Organism: Homo sapiens
Identifier: Q6ZMU5
Protein name: Tripartite motif-containing protein 72

Targets:
- TRIM72 destabilizes IRS1 by ubiquitination. PMID 23965929
- TRIM72 destabilizes PTK2 by ubiquitination. PMID 24344130